Pathway figure: PPARA-RXR signaling pathway
Paper: Integrative analysis of microRNAs and mRNAs revealed regulation of composition and metabolism in Nelore cattle. Gabriella B. Oliveira, et al. BMC Genomics. 2018;19:126. PMC5804041, F2
Text mining of the figure suggests these Homo sapiens genes: NSF, GRB2, JAK2, MKKS, IRS1, PPARA, RXRG, PPARG, RXRA, PPARD, TRA, BCL3, NR0B2, CHD5, 100187907, CLOCK, ACAA1, SHE, JUN, NR2F1, FASN

Caption: The PPARα-RXR signaling pathway is over-represented in miRNA target genes identified by IPA. The shapes highlighted in purple represent the miRNA target genes and the white shapes represent the other genes of the pathway that are not target genes
